A compound

## Properties
* Formula: C15H22O
* Exact mass: 218.1671
* Mol weight: 218.33

## Classification
* Phytochemical compounds > Terpenoids > Sesquiterpenoids (C15) > Others

The compound described above: beta-Sinensal
KEGG compound C09730
Also called: 2,6-Dimethyl-10-methylene-2,6,11-dodecatrienal

## Cross-references
* CAS: 60066-88-8
* PubChem: 11918
* ChEBI: 10444
* KNApSAcK: C00003189
* J-GLOBAL: J298.768F
